Tunar (MGI:MGI:1917202)
Organism: Mus musculus
Type: Gene Ontology causal activity model

Annotated activities:
- Tunar acts causally upstream of or within positive regulation of chromatin binding [PMID 24530304]
- Tunar acts causally upstream of or within positive regulation of transcription by RNA polymerase II (input Nanog) [PMID 24530304]
- Tunar acts causally upstream of or within negative regulation of cell differentiation [PMID 24530304]
- Tunar acts causally upstream of or within positive regulation of mitotic cell cycle [PMID 24530304]
- Tunar acts causally upstream of or within positive regulation of transcription by RNA polymerase II (input Sox2) [PMID 24530304]
- Tunar acts causally upstream of or within neuron fate commitment [PMID 24530304]
- Tunar acts causally upstream of or within positive regulation of transcription by RNA polymerase II (input Fgf4) [PMID 24530304]
- Tunar has no recorded molecular function [GO_REF:0000015]
Other statements:
- Tunar (located in cytoplasm) [PMID 24530304]
- Tunar (located in nucleus) [PMID 24530304]
- Tunar (part of ribonucleoprotein complex) [PMID 24530304]